A compound

Properties
- Formula: C12H22O11
- Exact mass: 342.1162
- Mol weight: 342.30

Reactions
- this compound + D-Aldose <=> D-Aldose + this compound (R04422, EC 2.4.1.162)

Name of this compound: alpha-D-Aldosyl beta-D-fructoside
KEGG compound C04219
Also called: alpha-D-Aldosyl1 beta-D-fructoside; alpha-D-Aldosyl2 beta-D-fructoside

Comment
- Generic compound in reaction hierarchy

Cross-references
- PubChem: 6892
- PDB-CCD: SUC[PDBj]
- NIKKAJI: J2.747.718F
